# CDK3
Type: protein
Organism: Homo sapiens
Identifier: Q00526
Protein name: Cyclin-dependent kinase 3

Targets:
- CDK3 is a component of CyclinC/CDK3 (complex). PMID 25344755
- CDK3 is a component of CyclinE1/CDK3 (complex). PMID 37104883
- CDK3 up-regulates ATF1 by phosphorylation at Ser63. PMID 18794154
- CDK3 up-regulates the activity of ESR1 by phosphorylation at Ser104, Ser118, Ser106. PMID 26202215
- CDK3 up-regulates JUN by phosphorylation at Ser73, Ser63. PMID 19118012
- CDK3 up-regulates LIN9 by phosphorylation at Thr96. PMID 24475316
- CDK3 up-regulates the activity of MECOM by phosphorylation at Ser624. PMID 33082307
- CDK3 up-regulates the activity of NFATC4 by phosphorylation at Ser259. PMID 27893713
- CDK3 destabilizes NOTCH1 by phosphorylation at Ser2516, Ser2513, Thr2511. PMID 25344755
- CDK3 down-regulates RB1 by phosphorylation at Ser811. PMID 15084261
- CDK3 down-regulates TFCP2 by phosphorylation at Ser309. PMID 19237534
- CDK3 acts, with unknown effect, on CABLES1 by phosphorylation at Ser273. PMID 11733001